Target: BCL3
Organism: Homo sapiens
Identifier: P20749
Protein name: B-cell lymphoma 3 protein

Regulation collected from pathway and interaction resources:
FYN (Tyrosine-protein kinase Fyn) acts on BCL3 [DOMINO, HINT, HPRD, PhosphoPoint, SPIKE; PMID 16099425, 9576921, 16713569]
AKT1 (RAC-alpha serine/threonine-protein kinase) activates BCL3 [PhosphoSite, SIGNOR; PMID 28689659]
AKT2 (RAC-beta serine/threonine-protein kinase) activates BCL3 [SIGNOR; PMID 28689659]
CHUK (Inhibitor of nuclear factor kappa-B kinase subunit alpha) activates BCL3 [PhosphoSite, SIGNOR; PMID 28689659]
CRTC3 (CREB-regulated transcription coactivator 3) activates BCL3 [SIGNOR; PMID 17644518]
CYLD (Ubiquitin carboxyl-terminal hydrolase CYLD) inhibits BCL3 [KEGG, SIGNOR; PMID 16713561]
GSK3A (Glycogen synthase kinase-3 alpha) inhibits (majority of sources) or activates BCL3 [HPRD, PhosphoNetworks, PhosphoPoint, PhosphoSite, SIGNOR, SPIKE, Wang, iPTMnet; PMID 15469820]
GSK3B (Glycogen synthase kinase-3 beta) activates BCL3 [HPRD, PhosphoNetworks, PhosphoPoint, Wang; PMID 15469820]
IKBKB (Inhibitor of nuclear factor kappa-B kinase subunit beta) activates BCL3 [PhosphoSite, SIGNOR; PMID 28689659]
MAPK1 (Mitogen-activated protein kinase 1) activates BCL3 [SIGNOR; PMID 28689659]
MAPK3 (Mitogen-activated protein kinase 3) activates BCL3 [HPRD, PhosphoNetworks, PhosphoPoint, Wang; PMID 15469820]
MYC (Myc proto-oncogene protein) inhibits BCL3 [SPIKE; PMID 17093053]
TBL1XR1 (F-box-like/WD repeat-containing protein TBL1XR1) inhibits BCL3 [SIGNOR; PMID 20547759]
Signalling regulators without a cited paper, each activates BCL3: BMX, BUB1, CAMKK1, CLK2, CSNK1E, EPHA3, FGFR2, FGR, MAP3K7, MAPKAPK5, NEK2, NEK9, PAK1, PTK2, PTK2B, RPS6KA2, STK17A, SYK, TGFBR2, TNK2, TRIB3, TYK2, TYRO3, UHMK1, ZAP70 [Wang]; CDK4, CDK5, MAPK9, SRPK2, WEE1 [PhosphoNetworks, Wang]
Signalling regulators without a cited paper, each inhibits BCL3: SLC25A32 [KEGG]
BCL3 (B-cell lymphoma 3 protein) represses transcription of BCL3 [ExTRI, NTNU.Curated; PMID 16732314, 17963943, 19208752]
NFKB1 complex induces transcription of BCL3 [ExTRI, TRRUST; PMID 11387332, 14530344, 17963943]
NFKB1+NFKB2 complex induces transcription of BCL3 [ExTRI, TRRUST; PMID 11387332, 14530344, 17963943]
NFKB1+REL complex induces transcription of BCL3 [ExTRI, TRRUST; PMID 11387332, 14530344, 17963943]
NFKB1+RELA complex induces transcription of BCL3 [ExTRI, TRRUST; PMID 11387332, 14530344, 17963943]
NFKB1+RELB complex induces transcription of BCL3 [ExTRI, TRRUST; PMID 11387332, 14530344, 17963943]
NFKB2 complex induces transcription of BCL3 [ExTRI, TRRUST; PMID 11387332, 14530344, 17963943]
NFKB2+REL complex induces transcription of BCL3 [ExTRI, TRRUST; PMID 11387332, 14530344, 17963943]
NFKB2+RELA complex induces transcription of BCL3 [ExTRI, TRRUST; PMID 11387332, 14530344, 17963943]
NFKB2+RELB complex induces transcription of BCL3 [ExTRI, TRRUST; PMID 11387332, 14530344, 17963943]
REL complex induces transcription of BCL3 [ExTRI, TRRUST; PMID 11387332, 14530344, 17963943]
RELA complex induces transcription of BCL3 [ExTRI, TRRUST; PMID 11387332, 14530344, 17963943]
RELA+RELB complex induces transcription of BCL3 [ExTRI, TRRUST; PMID 11387332, 14530344, 17963943]
RELB complex induces transcription of BCL3 [ExTRI, TRRUST; PMID 11387332, 14530344, 17963943]
REL+RELA complex induces transcription of BCL3 [ExTRI, TRRUST; PMID 11387332, 14530344, 17963943]
REL+RELB complex induces transcription of BCL3 [ExTRI, TRRUST; PMID 11387332, 14530344, 17963943]
NFKB1 (Nuclear factor NF-kappa-B p105 subunit) induces transcription of BCL3 [ExTRI, ReMap, TRRUST, DoRothEA confidence A; PMID 11387332, 18375954]
STAT3 (Signal transducer and activator of transcription 3) induces transcription of BCL3 [ARACNe-GTEx, ENCODE-proximal, ExTRI, NTNU.Curated, ReMap, TFactS, DoRothEA confidence C; PMID 16293640, 16732314]
TP53 (Cellular tumor antigen p53) represses transcription of BCL3 [ExTRI, RegNetwork, TFactS, TRED, TRRUST, DoRothEA confidence A; PMID 12808109, 24189068]
AR (Androgen receptor) regulates transcription of BCL3 [HTRIdb; PMID 20610535]
DMTF1 (Cyclin-D-binding Myb-like transcription factor 1) induces transcription of BCL3 [GOA, SIGNOR; PMID 19816943]
MYC (Myc proto-oncogene protein) induces transcription of BCL3 [ARACNe-GTEx, DoRothEA-A, HTRI, HTRIdb, RegNetwork, TRED, DoRothEA confidence A; PMID 12695333]
RELA (Transcription factor p65) induces transcription of BCL3 [ARACNe-GTEx, ExTRI, ReMap, RegNetwork, TRED, TRRUST, DoRothEA confidence A; PMID 11387332]
hsa-miR-125b targets the mRNA of BCL3 [miRDeathDB, miRTarBase; PMID 20658525]
hsa-miR-125b-1-3p targets the mRNA of BCL3 [miRDeathDB; PMID 20658525]
hsa-miR-125b-2* targets the mRNA of BCL3 [miRDeathDB; PMID 20658525]
hsa-miR-19b-3p targets the mRNA of BCL3 [miRTarBase; PMID 27572553]
Phosphorylation at Ser41 by AKT2 [SIGNOR; PMID 28689659]; AKT1 [PhosphoSite, SIGNOR; PMID 28689659]
Phosphorylation at Ser122 by CHUK [SIGNOR; PMID 28689659]; IKBKB [SIGNOR; PMID 28689659]; MAPK1 [PhosphoSite, SIGNOR; PMID 28689659]
Phosphorylation at Ser402 by GSK3A [PhosphoSite, SIGNOR; PMID 15469820]
Phosphorylation at Ser406 by GSK3A [PhosphoSite, SIGNOR; PMID 15469820]
Phosphorylation at Ser454 by CHUK [PhosphoSite]; IKBKB [PhosphoSite]
Binding partners, no direction known: BARD1 [HPRD, SPIKE; PMID 10362352, 16713569]; COPS5 [HPRD, SPIKE; PMID 10362352, 16713569]; CREBBP [HPRD, SPIKE; PMID 10497212, 16713569]; CTBP2 [InnateDB, Lit-BM-17; PMID 21988832, 20547759]; FOS [HPRD, Lit-BM-17; PMID 10497212]; JUN [HPRD, Lit-BM-17, SPIKE; PMID 10497212, 16713569]; KAT5 [HINT, HPRD, SPIKE; PMID 10362352, 15829968, 16713569]; N4BP2 [HPRD, Lit-BM-17; PMID 12730195]; NCOA1 [HPRD, Lit-BM-17; PMID 10497212]; RAB9A [HINT, HPRD; PMID 11485202, 11707390]; RXRA [HPRD, Lit-BM-17, SPIKE; PMID 9812988, 16713569]; SHC1 [HPRD, SPIKE; PMID 11707390, 16713569]; TBP [HPRD, SPIKE; PMID 9812988, 16713569]

Intercellular roles and location: intracellular
NetPath pathways: Tumor necrosis factor (TNF) alpha